PIPK10, phosphatidylinositol phosphate kinase 10 (Arabidopsis thaliana)

Lipid-related gene in the LIPID MAPS Proteome Database (LMP011214). Gene ID 828066. UniProt Q9M149.

Synonyms: ATPIPK10; F2N1.9; F2N1_9; phosphatidylinositol phosphate kinase 10; PIPK10
Alternate names: phosphatidylinositol phosphate kinase 10
EC Number: 2.7.1.68
Summary: Type I phosphatidylinositol-4-phosphate 5-kinase, subfamily A. Preferentially phosphorylates PtdIns4P. Expressed in flowers and inflorescence stems.
Catalytic Activity: ATP + 1-phosphatidyl-1D-myo-inositol 4- phosphate = ADP + 1-phosphatidyl-1D-myo-inositol 4,5-bisphosphate.
Similarity: Contains 1 PIPK domain. {ECO:0000255 PROSITE- ProRule:PRU00781}.
KEGG pathways: Endocytosis; Inositol phosphate metabolism; Metabolic pathways
Reactome pathways: Synthesis of PIPs at the plasma membrane
GO function: 1-phosphatidylinositol-4-phosphate 5-kinase activity (IDA); ATP binding (IEA)
GO process: phosphatidylinositol phosphorylation (IDA)
Domains: Phosphatidylinositol-4-phosphate 5-kinase; Phosphatidylinositol-4-phosphate 5-kinase, C-terminal; Phosphatidylinositol-4-phosphate 5-kinase, N-terminal domain; Phosphatidylinositol-4-phosphate 5-kinase, core; Phosphatidylinositol-4-phosphate 5-kinase, core, subgroup